Protein complexes predicted from mass spectrometry experiments, hu.MAP 3.0, confidence level 5 of 6 (1 is the highest)
Organism: Homo sapiens

Complex 09912.1: CHRNB4, TIGD6, C6orf89, RNF215
Complex 09913.1: ABTB3, MYH6, ABTB2
Complex 09914.1: BLVRB, GMPS, USP14, PTPN11
Complex 09915.1: CSRP2, ZNF100, NEUROG2, NEUROG3
Complex 09916.1: MAP1LC3B2, GABARAP, GABARAPL2, GABARAPL1, ATG3
Complex 09917.1: PPIAL4G, BLTP2, XKRX, VPS13C, LGALS12, VPS13A
Complex 09918.1: TGFBR2, CALHM2, FMN2
Complex 09919.1: F9, HOXD13, LMLN
Complex 09920.1: ERCC1, XPA, SLX4, ERCC4
Complex 09921.1: PLA2G6, DHFR, ABCF3
Complex 09922.1: SBF1, CRYBA4, EML5, MTMR1, TCF7L2
Complex 09923.1: DUSP4, CAMK2B, LONRF2, SETD2, HSPB8
Complex 09924.1: CORT, HS3ST1, LCN6, PDGFRL, ST8SIA2
Complex 09925.1: MEIOC, AHR, TTC38, DRC8, C2orf66, IQCN
Complex 09926.1: ANGPTL7, SHISAL1, FBLN7, TXNDC11, CHST9, LHFPL1, UHMK1, EDEM2
Complex 09927.1: NPEPPS, LRRC8B, TMEM179B, LRRC8A, LRRC8C
Complex 09928.1: CLU, LMAN1, ADGRG6, MCFD2, GPAM
Complex 09929.1: A2ML1, ZSCAN12, TGM5, AIRE, PPL, CTSV, GGCT, ALOX12B, SERPINB7, ADH1C, CSTA, ARG1, S100A8, S100A9, IVL, CTSH, JUP, ACP3, VAV1, DSP, GM2A, TYMP, FLG, TGM1, AZGP1, CALML3, CRABP2, SERPINB3, ALDH3A1, S100A7, CASP14, S100A11, SERPINB5, HAL, P47929, SERPINB4, KLK7, SERPINB8, EPPK1, LCN2, FABP5, DSG1, TGM3, DSC1, ASAH1, PKP1, KIR3DS1, CDSN, ZIC1, ECM1, ASPRV1, FLG2, KPRP, DMKN, PLBD1, SBSN, NCCRP1, S100A7A, HRNR, SERPINA12, SDR9C7, POF1B, EVPL, S100A16, SERPINB12, GSDMA, TREX2, RNASE7, S100A14, TBC1D22B, CALML5, CPA4, KLK5, PKP3, FCGBP
Complex 09930.1: APOD, PIP, ARHGAP36, USP53
Complex 09931.1: CTAGE8, CREM, ANO6, MIA3, SLC39A5, CTAGE6, MIA2, CTAGE1
Complex 09932.1: TBCE, SFTA2, BHMT, BHMT2
Complex 09933.1: ASPDH, HYAL1, ACSL6
Complex 09934.1: N4BP1, SMG6, COL23A1, PM20D2, HAO2
Complex 09935.1: TMEM270, LDAF1, GIMAP2, C19orf53
Complex 09936.1: MCM3AP, WDFY3, FLCN, TRPM6
Complex 09937.1: LIPH, MSTO1, DNAJC12
Complex 09938.1: MPZL2, GLCE, HLA-DRA, HLA-DRB1, HLA-DPB1, HLA-DRB3, HLA-DRB5, CHST9, GABRQ
Complex 09939.1: COXFA4, HTRA3, CES3, TMEM25, NKIRAS1
Complex 09940.1: HRAS, SMR3B, EFR3A, RAET1L, ERICH5, ZDHHC23, CCNY, C12orf75, UBTD2
Complex 09941.1: SDHAF1, NDUFAB1, PF4, ETFA, ETFB, KLHL22, LYRM7, ETFRF1, C8orf82, SCARF2
Complex 09942.1: NACAD, WDR53, RSAD1
Complex 09943.1: DDX39A, SAP18, CASC3, EPB41L2, KIF1C, ZC3H11A, PRPF40A, SRSF10, ZRANB2, U2AF2, NKTR, EIF4A3, RBM25, CLK1, CLK2, CLK3, MAGOH, TRA2B, CSNK2A1, SARNP, AKAP17A, SRSF11, SRSF9, PPIG, PRP4K, THOC5, DDX39B, NOLC1, RNPS1, SRSF7, NCBP3, ARL6IP4, VIRMA, THOC7, JMJD6, RSBN1L, ZC3H14, NKAPD1, RBBP6, PABPN1, ALYREF, ZC3H18, THOC6, GPALPP1, NKAP, THOC2, VANGL1, SNIP1, SREK1, THOC1, NAF1, RSRC1, THOC3, FYTTD1, SPEN, SRSF8, SRRT, POLDIP3, PNN, EPB41L1, USP42, CWC22, ZCCHC17, ARGLU1, CWC25, BCLAF1, PHRF1, NFKBIL1, PUF60, DDX41, GPATCH8, ACIN1, SRRM2, THRAP3, LUC7L2, CCDC9, CHTOP, RBM8A
Complex 09944.1: REG1A, TNFRSF8, REG1B, NAA20, NAA25
Complex 09945.1: CCDC88B, TBC1D3F, PLRG1, AQR, CDC40, SNRNP200, BCAS2, PRPF6, SLU7, CD2BP2, ECD, SYF2, YJU2B, GCFC2, BUD31, TXNL4A, IK, SNW1, DHX8, EFTUD2, CWF19L2, EAPP, CWF19L1, PRPF8, ZBTB49, METTL23, RAB43, C1orf52, LINS1, CCDC12, CACTIN, PRCC, KIAA1143, PPWD1, ESS2, SNRNP40, ZNF830, CDC5L, USB1, GPATCH1, WDR83, DDX23, YJU2, CRNKL1, SENP6, DHX35, XAB2, DNAJC17, RBM22, CWC15, NCDN, TFIP11, ZNHIT2, ISY1, PRPF19, PPIE, AAR2, PPIL1, FAM32A, PAXBP1, TSSC4
Complex 09946.1: C2CD4B, PAPLN, B3GLCT, ADAMTS13, PDGFC
Complex 09947.1: TRAF3IP2, DNAJB3P, NXF3, NXT1
Complex 09948.1: RALYL, CCDC12, PPWD1, WDR70, FAM32A
Complex 09949.1: MELK, PTPN21, RHPN1
Complex 09950.1: ADCY3, EPHX1, POR, CLCN3, CLCN4, CLCN5, ABCC2, ABCA3, ABCB9, TMEM9B, CYP26B1, GGA2, GGA1, ARFGEF1
Complex 09951.1: ZBTB42, ZNF536, ZEB2, ZNF217, ATXN1L, CTBP2, CTBP1, RNF187, LCORL, ZNF516, CIC, ZBTB18
